Type: protein
Organism: Homo sapiens

Curated causal relations that act on it:
1. IRF4 (Interferon regulatory factor 4) increases the expression of [this protein] by transcriptional regulation (indirect).
  Evidence (PMID 11342629; Homo sapiens, B-lymphocyte): IFN-regulatory factor 4 (IRF-4) plays a critical role in mature B cell function. Using the transcriptional regulation of the human B cell activation marker CD23 as a model system, we have previously demonstrated that IRF-4 is induced in response to B cell-activating stimuli and that it acts as a transactivator of CD23 gene expression.
2. BCL6 (B-cell lymphoma 6 protein) represses the expression of [this protein] by transcriptional regulation (indirect).
  Evidence (PMID 11342629; Homo sapiens, B-lymphocyte): In this study, we report that PRDI-BF1/Blimp1 can bind to the same functional element in the human CD23b promoter to which BCL-6 and IRF-4 had previously been shown to bind, and that, like BCL-6, Blimp1 can repress IRF-4-transactivating ability
3. EGR1 (Early growth response protein 1) represses the expression of [this protein] by transcriptional regulation (indirect).
  Evidence (PMID 9300687; Homo sapiens, RAMOS cell): Thus, Egr-1 seems to control the expression of downstream target genes not only as a transcriptional activator, but also as a repressor molecule. In B cells, Egr-1 therefore plays a critical role in integrating the short-lived signal delivered by triggering of the Ag receptor into phenotypic changes, including repression of CD95 and CD23 transcription.
4. PRDM1 (PR domain zinc finger protein 1) represses the expression of [this protein] by transcriptional regulation (indirect).
  Evidence (PMID 11342629; Homo sapiens, B-lymphocyte): In this study, we report that PRDI-BF1/Blimp1 can bind to the same functional element in the human CD23b promoter to which BCL-6 and IRF-4 had previously been shown to bind, and that, like BCL-6, Blimp1 can repress IRF-4-transactivating ability

Regulated entity: FCER2
Identifier: P06734
Protein name: Low affinity immunoglobulin epsilon Fc receptor